Level of organisation: Tissue
Organ: blood
Component: process abnormal lipid homeostasis (MP:0002118), action abnormal
Component: object ketone body (CHEBI:73693), action abnormal
Upstream events: Decreased, Ketogenesis (production of ketone bodies)
Downstream events: Increased, Catabolism of Muscle Protein
Taxa (evidence): Homo sapiens (high), Mus musculus (high)
Life stages: Not Otherwise Specified, Adults (high)
Sex: Male (high), Female (high)

Name: Not Increased, Circulating Ketone Bodies
Key event 862, AOP-Wiki

Part of:
- Antagonist binding to PPARα leading to body-weight loss (AOP 6, as key event)

How it works:
A fundamental process in biological systems is the production of metabolic fuel for use in meeting the energy demands of cells and, in multi-cellular organisms, supporting overall systemic energy needs. Physiological studies of the progression of human starvation have identified that the preferred metabolic fuel is glucose in the fed state and progressing through two days of fasting, afterward ketone bodies become increasingly important for meeting energy demands (Cahill 2006, Owen et al 2005). Substrates derived from carbohydrates, fats and protein can contribute to gluconeogenesis (Cahill 2006, Gerich et al 2001) whereas substrates derived from fatty acids are the primary contributors to ketogenesis (Desvergne and Wahli 1999). Mobilization of fatty acids as a metabolic fuel source increase dramatically during fasting to support both gluconeogenesis and ketogenesis (Evans et al 2004). Cahill (2006) and colleagues have demonstrated the importance of ketone body production, especially β-hydroxybutyrate, for maintaining energy homeostasis during starvation. β-hydroxybutyrate serves as an alternative substrate to glucose for providing energy to the brain in the starvation state, providing ATP at higher efficiency relative to the glucose substrate (Cahill 2006). Interference with ketogenesis, for example by PPARα inhibition, has been demonstrated to inhibit β-hydroxybutyrate production (measured in serum) during fasting events in mice (Badman et al 2007, Potthoff 2009, Sengupta et al 2010) and cause hypoketonemia (Muoio et al 2002). The Badman et al (2007) study indicated that metabolism of fatty acid substrates (measured as liver triglycerides) that would otherwise contribute to β-hydroxybutyrate production was inhibited under PPARα knockout. Increased concentrations of circulating ketone bodies is indicative of potential metabolic fuel deficits in fasting animals (Cahill 2006), and a lack of increase in circulating ketone bodies during fasting, especially in conjunction with elevated blood triglycerides, indicates impaired ketogenesis and potentially impaired bioenergetic potential. Although the potential therapeutic implications of increased ketone body metabolism via ketogenic diets for various disease states has been discussed (Veech 2004), no studies were found demonstrating effects on whole organism responses to impaired ketogenesis over long-term starvation events. A potential implication of decreased ketone body production is stress on cardiac function given that energy-stressed heart tissue shifts reliance away from fatty acids toward ketone bodies (β-hydroxybutyrate) to fuel production of the ATP needed to maintain the heart’s mechanical function (Aubert et al 2016). Related to this observation, PPARα-knockout mice reached exhaustion sooner than wild types in an exercise challenge which corresponded with significantly decreased β-hydroxybutyrate in serum indicating hypoketonemia in PPARα-knockout mice versus wild types (Muoio et al 2002). Overall, diminished PPARα function, especially in combination with fasting /diminished nutrition and/or excessive exercise may contribute to impaired maintenance on systemic energy budget.

How it is measured or detected:
Methods that have been previously reviewed and approved by a recognized authority should be included in the Overview section above. All other methods, including those well established in the published literature, should be described here. Consider the following criteria when describing each method: 1. Is the assay fit for purpose? 2. Is the assay directly or indirectly (i.e. a surrogate) related to a key event relevant to the final adverse effect in question? 3. Is the assay repeatable? 4. Is the assay reproducible?
The quantification of β-hydroxybutyrate described in Cahill 2006 was measured in a cell-free system catalyzed by D(-)-p-hydroxybutyric dehydrogenase where all components of the reaction [ D(-)-fl-hydroxybutyrate + diphosphopyridine nucleotide + = acetoacetate + reduced diphosphopyridine nucleotide + H+ ] were able to be quantitatively determined (Williamson et al 1962). Serum β-hydroxybutyrate was measured using Stanbio Laboratory small-scale enzymatic assays in Badman et al (2007) and by Wako Chemicals D-3-hydroxybutyric acid kit in Potthoff et al (2009). SMART micro-FPLC (Amersham Biosciences) consisting of a Superose 6 PC 3.2/30 column (Amersham Biosciences) equilibrated in PBS buffer was conducted where triglyceride and cholesterol fractions were investigated by enzymatic assay (Wako Diagnostics) as described in Badman et al (2007). Clinical observations of ketone bodies have been simplified by the development of urine test strips that can provide quantitative values for the ketone bodies aceto-acetate, acetone and 3-hydroxybutyrate using reflectometry (Penders et al 2005). The transition from using fatty acids to ketone bodies to fuel ATP production in cardiac muscle was measured in isolated heart preparation using ex vivo NMR combined with targeted quantitative myocardial metabolomic profiling using mass spectrometry (Aubert et al 2016). In Muoio et al (2002), β-hydroxybutyrate was measured in blood serum where wild type and PPARα knockout mice were compared.

Taxonomic applicability:
Evidence for mouse was provided in (Badman et al 2007, Potthoff 2009). Evidence for human was provided in (Cahill 2006, Owen et al 2005, Gerich et al 2001). Comparative investigations of ketone body formation comparing human and mouse is not well established relative to fatty-acid oxidation comparisons.

References:
Aubert, G., Martin, O.J., Horton, J.L., Lai, L., Vega, R.B., Leone, T.C., Koves, T., Gardell, S.J., Kruger, M., Hoppel, C.L., Lewandowski, E.D., Crawford, P.A., Muoio, D.M., Kelly, D.P., 2016. The Failing Heart Relies on Ketone Bodies as a Fuel. Circulation 133, 698-705.
Badman MK, Pissios P, Kennedy AR, Koukos G, Flier JS, Maratos-Flier E: Hepatic fibroblast growth factor 21 is regulated by PPARalpha and is a key mediator of hepatic lipid metabolism in ketotic states. Cell metabolism 2007, 5(6):426-437.
Cahill GF, Jr. Fuel metabolism in starvation. Annu Rev Nutr 2006, 26:1-22.
Desvergne B, Wahli W (1999) Peroxisome proliferator-activated receptors: nuclear control of metabolism. Endocrine Reviews 20(5): 649-688.
Evans RM, Barish GD, Wang YX: PPARs and the complex journey to obesity. Nat Med 2004, 10(4):355-361.
Gerich JE, Meyer C, Woerle HJ, Stumvoll M: Renal gluconeogenesis: its importance in human glucose homeostasis. Diabetes Care 2001, 24(2):382-391.
Muoio, D.M., MacLean, P.S., Lang, D.B., Li, S., Houmard, J.A., Way, J.M., Winegar, D.A., Corton, J.C., Dohm, G.L., Kraus, W.E., 2002. Fatty acid homeostasis and induction of lipid regulatory genes in skeletal muscles of peroxisome proliferator-activated receptor (PPAR) alpha knock-out mice. Evidence for compensatory regulation by PPAR delta. J. Biol. Chem. 277, 26089-26097.
Owen OE: Ketone bodies as a fuel for the brain during starvation. Biochem Mol Biol Educ 2005, 33(4):246-251.
Potthoff MJ, Inagaki T, Satapati S, Ding X, He T, Goetz R, Mohammadi M, Finck BN, Mangelsdorf DJ, Kliewer SA et al: FGF21 induces PGC-1α and regulates carbohydrate and fatty acid metabolism during the adaptive starvation response. Proceedings of the National Academy of Sciences 2009, 106(26):10853-10858.
Veech RL: The therapeutic implications of ketone bodies: the effects of ketone bodies in pathological conditions: ketosis, ketogenic diet, redox states, insulin resistance, and mitochondrial metabolism. Prostaglandins Leukot Essent Fatty Acids 2004, 70(3):309-319.
Williamson DH, Mellanby J, Krebs HA: Enzymic determination of d(−)-β-hydroxybutyric acid and acetoacetic acid in blood. Biochem J 1962, 82(1):90-96.